Betaine biosynthesis via choline pathway in Klebsiella variicola (strain 342) (Klebsiella pneumoniae)

Class: Amine and polyamine biosynthesis

Regulator: HTH-type transcriptional regulator BetI, gene betI (KPK_3993), UniProt B5Y006
  Function: Repressor involved in the biosynthesis of the osmoprotectant glycine betaine. It represses transcription of the choline transporter BetT and the genes of BetAB involved in the synthesis of glycine betaine (By similarity).

Sub-pathway: betaine aldehyde from choline (cytochrome c reductase route)
Step 1 of 1: Oxygen-dependent choline dehydrogenase, gene betA (KPK_3995), UniProt B5Y008, EC 1.1.99.1, 1.2.1.8
  choline + A = betaine aldehyde + AH2 [RHEA:17433]
  betaine aldehyde + NAD(+) + H2O = glycine betaine + NADH + 2 H(+) [RHEA:15305]
  Cofactors: FAD
  Evidence for the pathway: by sequence model

Sub-pathway: betaine from betaine aldehyde
Step 1 of 1: Betaine aldehyde dehydrogenase, gene betB (KPK_3994), UniProt B5Y007, EC 1.2.1.8
  betaine aldehyde + NAD(+) + H2O => glycine betaine + NADH + 2 H(+) [RHEA:15305]
  Cofactors: K(+)
  Evidence for the pathway: by sequence model
